Operon: ykgL
Species: Escherichia coli K-12 MG1655
Database: RegulonDB 14.5
Location: 312112-312339, forward strand
Promoter sequences: the transcription start is the capital letter

Genes in order:
1. ykgL (b0295): uncharacterized protein YkgL

Transcription units:
- ykgL; repressed by Nac. Weak evidence.
